Cross-Communication Between Knee Osteoarthritis and Fibrosis: Molecular Pathways and Key Molecules
Cross-Communication Between Knee Osteoarthritis and Fibrosis: Molecular Pathways and Key Molecules. Ioanna K Bolia, et al. Open Access J Sports Med. 2022;13:1-15. PMC8898188, F1

Wnt/B-catenin signaling pathway.

Possible Homo sapiens genes, matched automatically to the figure's text: NLK, SOX9, CTNNB1, FOXC1, GSK3B, APC
Possible Mus musculus genes, matched automatically to the figure's text: Nlk, Sox9, Ctnnb1, Foxc1, Apc
